Reaction: a proteinogenic amino acid (MNXM1075) + L-methionine (MNXM738804) = Met-Xaa (MNXM737833) + H2O (WATER)
Not balanced or not checked.
Compounds:
- a proteinogenic amino acid (MNXM1075; metacycM:Amino-Acids-20), C2H4NO2*, charge 0, SMILES [*][C@H]([NH3+])C(=O)[O-]
- L-methionine (MNXM738804; chebi:57844), C5H11NO2S, charge 0, SMILES CSCC[C@H]([NH3+])C(=O)[O-]
- Met-Xaa (MNXM737833; chebi:6787), C7H13N2O3S*, charge 0, SMILES [*][C@H](NC(=O)[C@@H](N)CCSC)C(=O)O
- H2O (WATER; mnx:WATER), H2O, charge 0, SMILES [H]O[H]

The same reaction in each source database:
- MetaCyc: a dipeptide with an N-terminal L-methionine + H2O => L-methionine + a proteinogenic amino acid
- ModelSEED: H2O + Dipeptides-With-Met-Amino = L-Methionine + Amino-Acids-20

Names: Met-X dipeptidase; 3.4.13.12-RXN.c; Met-Xaa dipeptidase; dipeptidase M; methionyl dipeptidase
EC numbers: 3.4.13.12 (Met-Xaa dipeptidase)
Source identifiers: MetaCyc 3.4.13.12-RXN, ModelSEED rxn18038
MetaNetX MNXR115438
